MFAP2 (microfibrillar-associated protein 2)
Signalling relations curated in SPIKE. Organism: Homo sapiens.

Interacts with: BGN (IP) [PMID 16189514]